sarcoplasmic reticulum histidine-rich calcium-binding protein
KEGG ortholog K23450
Symbol: HRC

Pathways:
Calcium signaling pathway (map04020)
Cardiac muscle contraction (map04260)

Genes in model organisms:
Homo sapiens (human): HRC
Mus musculus (house mouse): Hrc
Rattus norvegicus (rat): Hrc
Danio rerio (zebrafish): 553296

References:
Hofmann SL et al. cDNA and genomic cloning of HRC, a human sarcoplasmic reticulum protein, and localization of the gene to human chromosome 19 and mouse chromosome 7. Genomics 9:656-69 (1991) PMID:2037293
